Class: enzyme

Ligands:
1. ASP8477 (inhibitor, inhibition, selective; pIC50 7.2; human; PMID 29017758)
2. JNJ1661010 (inhibitor, inhibition; pIC50 5.2; human; PMID 19095868)
3. LY2077855 (inhibitor, inhibition; pIC50 8.5; human; PMID 19095868)
4. OL135 (inhibitor, inhibition, selective; pIC50 7.9-8.4; human; PMID 17015445, 19095868)
5. URB597 (inhibitor, inhibition, selective; pIC50 7.5-8.3; human; PMID 17015445, 19095868)

Target: Fatty acid amide hydrolase-2
Family: N-Acylethanolamine turnover
Genes: human FAAH2